Compound: 1D-myo-Inositol 1,3,4,6-tetrakisphosphate
KEGG compound C04477
Also called: D-myo-Inositol 1,3,4,6-tetrakisphosphate; Inositol 1,3,4,6-tetrakisphosphate

Properties:
* Formula: C6H16O18P4
* Exact mass: 499.9287
* Mol weight: 500.08

Reactions:
* ATP + 1D-myo-Inositol 1,3,4-trisphosphate <=> ADP + 1D-myo-Inositol 1,3,4,6-tetrakisphosphate (R03429, EC 2.7.1.159)
* ATP + 1D-myo-Inositol 1,3,4,6-tetrakisphosphate <=> ADP + 1D-myo-Inositol 1,3,4,5,6-pentakisphosphate (R03478, EC 2.7.1.140)

Pathways:
* Inositol phosphate metabolism (map00562)
* Metabolic pathways (map01100)
* Phosphatidylinositol signaling system (map04070)

Modules:
* Inositol phosphate metabolism, Ins(1,3,4)P3 => phytate (M00132)

Cross-references:
* PubChem: 7097
* ChEBI: 16155
* PDB-CCD: I4P[PDBj]
* J-GLOBAL: J488.540F
